Organism: Homo sapiens

Complexes listed under this subunit:
- [this subunit] x2 [PDB; PDB:6hq9]

Subunit: ERCC6L2